Gene cluster studied by experiment.
Organism: Bacteroides thetaiotaomicron
Genome: AE015928.1 , 5441391-5517337
Loci: BT4145-BT4183
Evidence: microarray, qPCR, UHPLC-MS, RNA-seq, RT-qPCR
PMID: 18996345+22205877+34420703

Genes in order:

BT_4145, 1-2775 (-): CAZyme, GH106
BT_4146, 2775-4178 (-): CAZyme, GH28
BT_4147, 4268-4858 (-): hypothetical protein
BT_4148, 4809-5024 (-): hypothetical protein
BT_4149, 5270-6328 (-): CAZyme, GH28
BT_4150, 6353-7591 (-): CAZyme, CE12
BT_4151, 7609-10485 (-): CAZyme, GH2
BT_4152, 10749-13709 (+): CAZyme, GH43_18 + GH42
BT_4153, 13753-15051 (+): CAZyme, GH28
BT_4154, 15064-16032 (+): CAZyme, CE4
BT_4155, 16099-17445 (+): CAZyme, GH28
BT_4156, 17570-20455 (-): CAZyme, GH2
BT_4157, 20480-22300 (-): CAZyme, GH27
BT_4158, 22307-22999 (+): Lipolytic enzyme, G-D-S-L family
BT_4159, 23270-24901 (+): hypothetical protein
BT_4160, 24930-27026 (+): CAZyme, GH35
BT_4161, 27165-27767 (-): Histone-like bacterial DNA-binding protein
BT_4162, 28180-30258 (+): putative helicase
BT_4163, 30898-33150 (+): conserved hypothetical protein
BT_4164, 33169-36435 (+): transporter, TC 1.B.14.6.1
BT_4165, 36475-38034 (+): transporter, TC 8.A.46.1.4
BT_4166, 38043-39788 (+): putative lipoprotein
BT_4167, 39794-41536 (+): hypothetical protein
BT_4168, 41553-44705 (+): transporter, TC 1.B.14.6.2
BT_4169, 44711-46462 (+): SusD homolog
BT_4170, 46495-48102 (+): CAZyme, PL9
BT_4171, 48124-48777 (+): hypothetical protein
BT_4172, 49030-52326 (+): CAZyme, PL26
BT_4173, 52405-53979 (-): CAZyme, CE12 + CE12
BT_4174, 54040-55200 (-): CAZyme, GH105
BT_4175, 55467-57308 (+): CAZyme, PL11_1
BT_4176, 57312-58709 (+): CAZyme, GH105
BT_4177, 58740-59054 (+): Rhamnose mutarotase
BT_4178, 59197-63498 (+): transcription factor, HTH_AraC,HTH_AraC,DBD-SUPERFAMILY + 0036286,DBD-SUPERFAMILY + 0036286
BT_4179, 63808-65433 (+): CAZyme, CE4
BT_4180, 65481-66284 (+): CAZyme, CE6
BT_4181, 66937-69906 (-): CAZyme, GH2
BT_4182, 69994-74289 (-): transcription factor, HTH_AraC,DBD-SUPERFAMILY + 0036286,DBD-SUPERFAMILY + 0035607
BT_4183, 74634-75947 (+): CAZyme, PL9_1

This is pectin degradation locus of Bacteroides thetaiotaomicron (PUL0564).